# Calcineurin-Calmodulin-AKAP5 complex, gamma-R2 variant
Organism: Homo sapiens
Complex Portal accession: CPX-1118
Also called: AKAP5:CALM1:PPP3CC:PPP3R1; AKAP5:CALM2:PPP3CC:PPP3R1; AKAP5:CALM3:PPP3CC:PPP3R1; Calcineurin - AKAP79 complex; CN - AKAP5 complex, gamma variant; PP2B - AKAP5 complex, gamma variant
Assembly: Heterotetramer

Calcium-dependent, calmodulin-stimulated protein phosphatase calcineurin in complex with plasma-membrane anchor protein AKAP5. Calcineurin is important for cardiac development and pathophysiology, for nervous-system development and for some of the plastic changes in neurons that are believed to underlie learning and memory. AKAP5 recruits calcineurin to the vicinity of L-type Ca2+ channels for their activation by elevated Ca2+ entering the cell. AKAP5 balances the opposing effects of calcineurin and protein kinase A (PKA) (P17612) on neuronal voltage-gated L-type Ca2+ channels and coordinates the activities of calcineurin, PKA and PKC on a number of other channels and receptors. Despite its atypical PxIxIT calcineurin-recognition motif that confers stronger binding affinity by calcineurin than other substrates it allows for effective disengagement of calcineurin to couple channel activation with downstream signaling events. The calcineurin-AKAP5 complex has been shown to promote NFAT signaling.

Properties: Calcineurin is a heterodimer consisting of calcineurin A (PPP3CC) and calcineurin B (PPP3R2) subunits. Binding of AKAP5 occurs along beta-strand 14 of calcineurin A subunit.

Gene Ontology: protein serine/threonine phosphatase complex (GO:0008287); calmodulin-dependent protein phosphatase activity (GO:0033192); cytosol (GO:0005829); ion channel binding (GO:0044325); positive regulation of calcium ion import across plasma membrane (GO:1905665); positive regulation of calcineurin-NFAT signaling cascade (GO:0070886); protein serine/threonine phosphatase complex (GO:0008287)

Components:
1. iron(3+) (CHEBI:29034), 1 copy
2. zinc(2+) (CHEBI:29105), 1 copy
3. calcium(2+) (CHEBI:29108), 8 copies
4. AKAP5 (A-kinase anchor protein 5, UniProt P24588), 1 copy
5. PPP3CC (Serine/threonine-protein phosphatase 2B catalytic subunit gamma isoform, UniProt P48454), 1 copy
6. PPP3R2 (Calcineurin subunit B type 2, UniProt Q96LZ3), 1 copy
7. one of CALM1 (Calmodulin-1, UniProt P0DP23), CALM2 (Calmodulin-2, UniProt P0DP24), CALM3 (Calmodulin-3, UniProt P0DP25), 1 copy

EC: 3.1.3.16
Rhea reactions: RHEA:47004, RHEA:20629
Evidence: biological system reconstruction evidence based on inference from background scientific knowledge used in manual assertion (ECO:0005547)
References: PMID 11015619